MNXR148075: 6-Phospho-beta-D-galactoside 6-phosphogalactohydrolase

Reaction: alpha-D-galactose 6-phosphate + Alcohol = a 6-phospho-beta-D-galactoside + H2O
Not balanced or not checked.
Compounds:
- alpha-D-galactose 6-phosphate (MNXM1103987; chebi:47944), C6H13O9P, charge 0, SMILES O=P(O)(O)OC[C@H]1O[C@H](O)[C@H](O)[C@@H](O)[C@H]1O
- Alcohol (MNXM730847; seedM:cpd00057), HO*, charge 0, SMILES [*]O[H]
- a 6-phospho-beta-D-galactoside (MNXM96334; chebi:58534), C6H10O9P*, charge -2, SMILES [*]O[C@@H]1O[C@H](COP(=O)([O-])[O-])[C@H](O)[C@H](O)[C@H]1O
- H2O (WATER; mnx:WATER), H2O, charge 0, SMILES [H]O[H]
EC numbers: 3.2.1.85 (6-phospho-beta-galactosidase)

The same reaction in each source database:
- ModelSEED rxn06349 (6-Phospho-beta-D-galactoside 6-phosphogalactohydrolase; R03255): H2O + 6-Phospho-beta-D-galactoside = Alcohol + 6-Phospho-D-galactose
